Organism: Brucella abortus (strain 2308)

Member: Ureidoglycolate lyase, gene allA (BAB1_0531), UniProt Q2YMM3, EC 4.3.2.3
  (S)-ureidoglycolate = urea + glyoxylate [RHEA:11304]
  Cofactors: Ni(2+)
  Function: Catalyzes the catabolism of the allantoin degradation intermediate (S)-ureidoglycolate, generating urea and glyoxylate. Involved in the utilization of allantoin as nitrogen source.
  Evidence for the pathway: by sequence model

Pathway: (S)-allantoin degradation (nitrogen metabolism) in Brucella abortus (strain 2308).
